Type: protein
Organism: Homo sapiens

Curated causal relations that act on it:
1. Ub:E2 (complex: E2 conjugating enzyme, Ubiquitin) up-regulates the activity of [this protein] by ubiquitination.
  Evidence (PMID 34199813; Homo sapiens): The ubiquitination process is mediated sequentially by three classes of enzymes consisting of a Ub-activating enzyme E1, a Ub-conjugating enzyme E2, and a Ub ligase E3. Ub is first activated by E1 in an adenosine 5′-triphosphate (ATP)-dependent manner t

Regulated entity: RNF152
Identifier: Q8N8N0
Protein name: E3 ubiquitin-protein ligase RNF152